Data on one enzyme class from the literature (BRENDA) (part 1 of 2)
Reaction: alpha-L-arabinopyranose + NAD(P)+ = L-arabinono-1,4-lactone + NAD(P)H + H+
Natural substrates and products in Azospirillum brasilense: L-arabinose + NADP+ -> L-arabinono-1,4-lactone + NADPH + H+ (first step of L-arabinose metabolism. The enzyme is involved in the metabolism of L-arabinose but not D-galactose) [Watanabe 2006]; L-arabinose + NAD+ -> L-arabinono-1,4-lactone + NADH + H+ [Yoshiwara 2020, Watanabe 2019]; L-arabinose + NADP+ -> L-arabinono-1,4-lactone + NADPH + H+ [Yoshiwara 2020, Watanabe 2019]
Substrates and products in Azospirillum brasilense: L-arabinose + NAD+ -> L-arabinono-1,4-lactone + NADH + H+ [Novick 1983]; L-arabinose + NADP+ -> L-arabinono-1,4-lactone + NADPH + H+ [Novick 1983]; D-galactose + NAD+ -> ? (the enzyme shows high catalytic efficiency for both L-arabinose and D-galactose. The enzyme prefers NADP+ over NAD+) [Watanabe 2006]; D-galactose + NADP+ -> ? (the enzyme shows high catalytic efficiency for both L-arabinose and D-galactose. The enzyme prefers NADP+ over NAD+) [Watanabe 2006]; D-talose + NAD+ -> ? (low activity) [Watanabe 2006]; D-talose + NADP+ -> ? (low activity) [Watanabe 2006]; D-xylose + NAD+ -> ? (low activity) [Watanabe 2006]; D-xylose + NADP+ -> ? (low activity) [Watanabe 2006]; L-arabinose + NAD+ -> L-arabinono-1,4-lactone + NADH + H+ (the enzyme shows high catalytic efficiency for both L-arabinose and D-galactose. The enzyme prefers NADP+ over NAD+) [Watanabe 2006]; L-arabinose + NADP+ -> L-arabinono-1,4-lactone + NADPH + H+ (the enzyme shows high catalytic efficiency for both L-arabinose and D-galactose. The enzyme prefers NADP+ over NAD+) [Watanabe 2006]; no activity with D-arabinose, D-glucose, D-ribose, L-xylose, L-mannose, L-lyxose, and D-fructose (less than 1% of the activity with L-arabinose) [Watanabe 2006]; L-arabinose + NAD+ -> L-arabinono-1,4-lactone + NADH + H+ (preference of NADP+ over NAD+ is significantly subjected by a pair of Ser37 and Arg38) [Yoshiwara 2020]; L-arabinose + NADP+ -> L-arabinono-1,4-lactone + NADPH + H+ (preference of NADP+ over NAD+ is significantly subjected by a pair of Ser37 and Arg38) [Yoshiwara 2020]
Cofactors in Azospirillum brasilense: NAD+ [Novick 1983]; NADP+ [Novick 1983]; NAD+ (the enzyme prefers NADP+ over NAD+) [Watanabe 2006]; NADP+ (the enzyme prefers NADP+ over NAD+) [Watanabe 2006]; NAD+ (preference of NADP+ over NAD+ is significantly subjected by a pair of Ser37 and Arg38) [Yoshiwara 2020]; NAD+ (preference of NADP+ over NAD+, wild-type enzyme. Mutant enzyme S37D/R38A shows a complete reversal of coenzyme specificity) [Yoshiwara 2020]; NADP+ (preference of NADP+ over NAD+ is significantly subjected by a pair of Ser37 and Arg38) [Yoshiwara 2020]; NADP+ (preference of NADP+ over NAD+, wild-type enzyme. Mutant enzyme S37D/R38A shows a complete reversal of coenzyme specificity) [Yoshiwara 2020]; NAD+ (570fold higher affinity with NADP+ (Km: 0.0028 mM) than NAD (Km: 1.586) when L-arabinose is used as a substrate. kcat value for NADP+ is 62.3/s, which is slightly smaller than that for NAD+ (105.9/s)) [Watanabe 2019]; NADP+ (570fold higher affinity with NADP+ (Km: 0.0028 mM) than NAD (Km: 1.586) when L-arabinose is used as a substrate. kcat value for NADP+ is 62.3/s, which is slightly smaller than that for NAD+ (105.9/s)) [Watanabe 2019]
Metals and ions in Azospirillum brasilense: no enhancement of activity in presence of divalent cations [Novick 1983]; no significant increase in activity in the presence of MgCl2, MnCl2, ZnCl2, CoCl2, NiCl2, or CaCl2 at final concentrations of 1 mM [Watanabe 2006]
Inhibitors (-) in Azospirillum brasilense: CoCl2 (10 mM, 54% inhibition) [Novick 1983]; dithiothreitol (1 mM, 10% inhibition) [Novick 1983]; EDTA (2.5 mM, 8% inhibition) [Novick 1983]; FeSO4 (10 mM, 30% inhibition) [Novick 1983]; MnCl2 (10 mM, 45% inhibition) [Novick 1983]
KM in Azospirillum brasilense: 0.075 mM for L-arabinose (pH 9,0, 25°C, cofactor: NADP+) [Novick 1983]; 0.14 mM for L-arabinose (pH 9.0, 25°C, cofactor: NAD+) [Novick 1983]; 0.109 mM for D-galactose (pH 9.0, 30°C, cofactor: NADP+, enzyme purified from Azospirillum brasilense) [Watanabe 2006]; 0.255 mM for L-arabinose (pH 9.0, 30°C, cofactor: NADP+, enzyme purified from Azospirillum brasilense) [Watanabe 2006]; 0.26 mM for L-arabinose (pH 9.0, 30°C, cofactor: NADP+, recombinant wild-type enzyme) [Watanabe 2006]; 0.785 mM for L-arabinose (pH 9.0, 30°C, cofactor: NAD+, recombinant wild-type enzyme) [Watanabe 2006]; 1.41 mM for L-arabinose (pH 9.0, 30°C, cofactor: NAD+, enzyme purified from Azospirillum brasilense) [Watanabe 2006]; 1.49 mM for D-galactose (pH 9.0, 30°C, cofactor: NAD+, enzyme purified from Azospirillum brasilense) [Watanabe 2006]; 2-10 mM for D-xylose (pH 9.0, 30°C, cofactor: NAD+, enzyme purified from Azospirillum brasilense) [Watanabe 2006]; 3.95 mM for D-talose (pH 9.0, 30°C, cofactor: NAD+, enzyme purified from Azospirillum brasilense) [Watanabe 2006]; 5.87 mM for D-talose (pH 9.0, 30°C, cofactor: NADP+, enzyme purified from Azospirillum brasilense) [Watanabe 2006]; 28.9 mM for L-arabinose (pH 9.0, 30°C, cofactor: NADP+, mutant enzyme N172A) [Watanabe 2006]; 42.5 mM for L-arabinose (pH 9.0, 30°C, cofactor: NAD+, mutant enzyme N172A) [Watanabe 2006]; 72 mM for D-xylose (pH 9.0, 30°C, cofactor: NADP+, enzyme purified from Azospirillum brasilense) [Watanabe 2006]; 0.082 mM for NADP+ (30°C, pH 9.0, wild-type enzyme) [Yoshiwara 2020]; 0.082 mM for NADP+ (pH 9.0, 30°C, wild-type enzyme) [Yoshiwara 2020]; 0.137 mM for NADP+ (30°C, pH 9.0, mutant enzyme R38A) [Yoshiwara 2020]; 0.137 mM for NADP+ (pH 9.0, 30°C, mutant enzyme R38A) [Yoshiwara 2020]; 0.168 mM for L-arabinose (30°C, pH 9.0, wild-type enzyme) [Yoshiwara 2020]; 0.168 mM for L-arabinose (pH 9.0, 30°C, wild-type enzyme) [Yoshiwara 2020]; 0.18 mM for NADP+ (30°C, pH 9.0, mutant enzyme S37D/R38A) [Yoshiwara 2020]; 0.18 mM for NADP+ (pH 9.0, 30°C, mutant enzyme S37D/R38A) [Yoshiwara 2020]; 0.539 mM for NAD+ (30°C, pH 9.0, mutant enzyme S37D) [Yoshiwara 2020]; 0.539 mM for NAD+ (pH 9.0, 30°C, mutant enzyme S37D) [Yoshiwara 2020]; 0.588 mM for L-arabinose (30°C, pH 9.0, mutant enzyme W152Y) [Yoshiwara 2020]; 0.588 mM for L-arabinose (pH 9.0, 30°C, mutant enzyme W152Y) [Yoshiwara 2020]; 0.602 mM for NADP+ (30°C, pH 9.0, mutant enzyme S37D) [Yoshiwara 2020]; 0.602 mM for NADP+ (pH 9.0, 30°C, mutant enzyme S37D) [Yoshiwara 2020]
KM in Azospirillum brasilense: 0.879 mM for NAD+ (30°C, pH 9.0, mutant enzyme S37D/R38A) [Yoshiwara 2020]; 0.879 mM for NAD+ (pH 9.0, 30°C, mutant enzyme S37D/R38A) [Yoshiwara 2020]; 1.02 mM for L-arabinose (30°C, pH 9.0, mutant enzyme W152H) [Yoshiwara 2020]; 1.02 mM for L-arabinose (pH 9.0, 30°C, mutant enzyme W152H) [Yoshiwara 2020]; 1.16 mM for NAD+ (30°C, pH 9.0, mutant enzyme R38A) [Yoshiwara 2020]; 1.16 mM for NAD+ (pH 9.0, 30°C, mutant enzyme R38A) [Yoshiwara 2020]; 3.5 mM for NAD+ (30°C, pH 9.0, wild-type enzyme) [Yoshiwara 2020]; 3.5 mM for NAD+ (pH 9.0, 30°C, wild-type enzyme enzyme) [Yoshiwara 2020]; 8.47 mM for L-arabinose (30°C, pH 9.0, mutant enzyme W152F) [Yoshiwara 2020]; 8.47 mM for L-arabinose (pH 9.0, 30°C, mutant enzyme W152F) [Yoshiwara 2020]; 15.8 mM for L-arabinose (30°C, pH 9.0, mutant enzyme N173A) [Yoshiwara 2020]; 15.8 mM for L-arabinose (pH 9.0, 30°C, mutant enzyme N173A) [Yoshiwara 2020]; 16 mM for L-arabinose (30°C, pH 9.0, mutant enzyme N173S) [Yoshiwara 2020]; 16 mM for L-arabinose (pH 9.0, 30°C, mutant enzyme N173S) [Yoshiwara 2020]; 21.7 mM for L-arabinose (30°C, pH 9.0, mutant enzyme W231A) [Yoshiwara 2020]; 21.7 mM for L-arabinose (pH 9.0, 30°C, mutant enzyme W231A) [Yoshiwara 2020]; 22.1 mM for L-arabinose (30°C, pH 9.0, mutant enzyme N173V) [Yoshiwara 2020]; 22.1 mM for L-arabinose (pH 9.0, 30°C, mutant enzyme N173V) [Yoshiwara 2020]; 22.7 mM for L-arabinose (30°C, pH 9.0, mutant enzyme N173G) [Yoshiwara 2020]; 22.7 mM for L-arabinose (pH 9.0, 30°C, mutant enzyme N173G) [Yoshiwara 2020]; 29 mM for L-arabinose (30°C, pH 9.0, mutant enzyme N173Q) [Yoshiwara 2020]; 29 mM for L-arabinose (pH 9.0, 30°C, mutant enzyme N173Q) [Yoshiwara 2020]; 59.6 mM for L-arabinose (30°C, pH 9.0, mutant enzyme W152A) [Yoshiwara 2020]; 59.6 mM for L-arabinose (pH 9.0, 30°C, mutant enzyme W152A) [Yoshiwara 2020]; 748 mM for L-arabinose (30°C, pH 9.0, mutant enzyme H119N) [Yoshiwara 2020]; 748 mM for L-arabinose (pH 9.0, 30°C, mutant enzyme H119N) [Yoshiwara 2020]; 0.0028 mM for NADP+ (pH 9.0, 30°C) [Watanabe 2019]; 1.586 mM for NAD+ (pH 9.0, 30°C) [Watanabe 2019]
kcat in Azospirillum brasilense: 0.1 s-1 for L-arabinose (pH 9.0, 30°C, cofactor: NAD+, mutant enzyme N172A) [Watanabe 2006]; 0.3 s-1 for L-arabinose (pH 9.0, 30°C, cofactor: NADP+, mutant enzyme N172A) [Watanabe 2006]; 1.04 s-1 for D-talose (pH 9.0, 30°C, cofactor: NAD+, enzyme purified from Azospirillum brasilense) [Watanabe 2006]; 4 s-1 for D-xylose (pH 9.0, 30°C, cofactor: NAD+, enzyme purified from Azospirillum brasilense) [Watanabe 2006]; 6.1 s-1 for L-arabinose (pH 9.0, 30°C, cofactor: NAD+, recombinant wild-type enzyme) [Watanabe 2006]; 9.7 s-1 for D-talose (pH 9.0, 30°C, cofactor: NADP+, enzyme purified from Azospirillum brasilense) [Watanabe 2006]; 12 s-1 for D-xylose (pH 9.0, 30°C, cofactor: NADP+, enzyme purified from Azospirillum brasilense) [Watanabe 2006]; 16.5 s-1 for L-arabinose (pH 9.0, 30°C, cofactor: NADP+, recombinant wild-type enzyme) [Watanabe 2006]; 19 s-1 for L-arabinose (pH 9.0, 30°C, cofactor: NAD+, enzyme purified from Azospirillum brasilense) [Watanabe 2006]; 19.8 s-1 for D-galactose (pH 9.0, 30°C, cofactor: NAD+, enzyme purified from Azospirillum brasilense) [Watanabe 2006]; 26 s-1 for D-galactose (pH 9.0, 30°C, cofactor: NADP+, enzyme purified from Azospirillum brasilense) [Watanabe 2006]; 33.3 s-1 for L-arabinose (pH 9.0, 30°C, cofactor: NADP+, enzyme purified from Azospirillum brasilense) [Watanabe 2006]; 0.417 s-1 for L-arabinose (pH 9.0, 30°C, mutant enzyme N173S) [Yoshiwara 2020]; 0.42 s-1 for L-arabinose (30°C, pH 9.0, mutant enzyme N173S) [Yoshiwara 2020]; 0.47 s-1 for L-arabinose (30°C, pH 9.0, mutant enzyme N173A) [Yoshiwara 2020]; 0.47 s-1 for L-arabinose (pH 9.0, 30°C, mutant enzyme N173A) [Yoshiwara 2020]; 0.54 s-1 for L-arabinose (30°C, pH 9.0, mutant enzyme N173Q) [Yoshiwara 2020]; 0.54 s-1 for L-arabinose (pH 9.0, 30°C, mutant enzyme N173Q) [Yoshiwara 2020]; 0.98 s-1 for NADP+ (30°C, pH 9.0, mutant enzyme S37D/R38A) [Yoshiwara 2020]; 0.98 s-1 for NADP+ (pH 9.0, 30°C, mutant enzyme S37D/R38A) [Yoshiwara 2020]; 1.175 s-1 for L-arabinose (pH 9.0, 30°C, mutant enzyme N173G) [Yoshiwara 2020]; 1.18 s-1 for L-arabinose (30°C, pH 9.0, mutant enzyme N173G) [Yoshiwara 2020]; 2.17 s-1 for L-arabinose (pH 9.0, 30°C, mutant enzyme N173V) [Yoshiwara 2020]; 2.2 s-1 for L-arabinose (30°C, pH 9.0, mutant enzyme N173V) [Yoshiwara 2020]; 6.4 s-1 for L-arabinose (30°C, pH 9.0, mutant enzyme W152Y) [Yoshiwara 2020]; 6.43 s-1 for L-arabinose (pH 9.0, 30°C, mutant enzyme W152Y) [Yoshiwara 2020]; 17 s-1 for L-arabinose (30°C, pH 9.0, mutant enzyme H119N) [Yoshiwara 2020]
kcat in Azospirillum brasilense: 17 s-1 for L-arabinose (pH 9.0, 30°C, mutant enzyme H119N) [Yoshiwara 2020]; 30.5 s-1 for L-arabinose (pH 9.0, 30°C, wild-type enzyme) [Yoshiwara 2020]; 30.5 s-1 for L-arabinose (30°C, pH 9.0, wild-type enzyme) [Yoshiwara 2020]; 48.7 s-1 for NAD+ (30°C, pH 9.0, wild-type enzyme) [Yoshiwara 2020]; 48.7 s-1 for NAD+ (pH 9.0, 30°C, wild-type enzyme enzyme) [Yoshiwara 2020]; 54.3 s-1 for L-arabinose (30°C, pH 9.0, mutant enzyme W152F) [Yoshiwara 2020]; 54.3 s-1 for L-arabinose (pH 9.0, 30°C, mutant enzyme W152F) [Yoshiwara 2020]; 66.5 s-1 for NADP+ (30°C, pH 9.0, mutant enzyme S37D) [Yoshiwara 2020]; 66.5 s-1 for NADP+ (pH 9.0, 30°C, mutant enzyme S37D) [Yoshiwara 2020]; 66.7 s-1 for NADP+ (pH 9.0, 30°C, wild-type enzyme) [Yoshiwara 2020]; 66.7 s-1 for NADP+ (30°C, pH 9.0, wild-type enzyme) [Yoshiwara 2020]; 67.33 s-1 for NAD+ (30°C, pH 9.0, mutant enzyme S37D/R38A) [Yoshiwara 2020]; 67.33 s-1 for NAD+ (pH 9.0, 30°C, mutant enzyme S37D/R38A) [Yoshiwara 2020]; 68 s-1 for L-arabinose (30°C, pH 9.0, mutant enzyme W152H) [Yoshiwara 2020]; 68 s-1 for L-arabinose (pH 9.0, 30°C, mutant enzyme W152H) [Yoshiwara 2020]; 72.2 s-1 for NAD+ (30°C, pH 9.0, mutant enzyme S37D) [Yoshiwara 2020]; 72.2 s-1 for NAD+ (pH 9.0, 30°C, mutant enzyme S37D) [Yoshiwara 2020]; 83 s-1 for NAD+ (30°C, pH 9.0, mutant enzyme R38A) [Yoshiwara 2020]; 83 s-1 for NAD+ (pH 9.0, 30°C, mutant enzyme R38A) [Yoshiwara 2020]; 102.8 s-1 for L-arabinose (30°C, pH 9.0, mutant enzyme W152A) [Yoshiwara 2020]; 102.8 s-1 for L-arabinose (pH 9.0, 30°C, mutant enzyme W152A) [Yoshiwara 2020]; 119.8 s-1 for L-arabinose (30°C, pH 9.0, mutant enzyme W231A) [Yoshiwara 2020]; 119.8 s-1 for L-arabinose (pH 9.0, 30°C, mutant enzyme W231A) [Yoshiwara 2020]; 175 s-1 for NADP+ (30°C, pH 9.0, mutant enzyme R38A) [Yoshiwara 2020]; 175 s-1 for NADP+ (pH 9.0, 30°C, mutant enzyme R38A) [Yoshiwara 2020]; 62.3 s-1 for NADP+ (pH 9.0, 30°C) [Watanabe 2019]; 105.9 s-1 for NAD+ (pH 9.0, 30°C) [Watanabe 2019]
kcat/KM in Azospirillum brasilense: 0.01 mM-1 s-1 for L-arabinose (pH 9.0, 30°C, cofactor: NADP+, mutant enzyme N172A) [Watanabe 2006]; 0.019 mM-1 s-1 for D-xylose (pH 9.0, 30°C, cofactor: NAD+, enzyme purified from Azospirillum brasilense) [Watanabe 2006]; 0.03 mM-1 s-1 for L-arabinose (pH 9.0, 30°C, cofactor: NAD+, mutant enzyme N172A) [Watanabe 2006]; 0.17 mM-1 s-1 for D-xylose (pH 9.0, 30°C, cofactor: NADP*, enzyme purified from Azospirillum brasilense) [Watanabe 2006]; 0.26 mM-1 s-1 for D-talose (pH 9.0, 30°C, cofactor: NADP+, enzyme purified from Azospirillum brasilense) [Watanabe 2006]; 1.6 mM-1 s-1 for D-talose (pH 9.0, 30°C, cofactor: NAD+, enzyme purified from Azospirillum brasilense) [Watanabe 2006]; 7.78 mM-1 s-1 for L-arabinose (pH 9.0, 30°C, cofactor: NAD+, recombinant wild-type enzyme) [Watanabe 2006]; 13.3 mM-1 s-1 for D-galactose (pH 9.0, 30°C, cofactor: NAD+, enzyme purified from Azospirillum brasilense) [Watanabe 2006]; 13.4 mM-1 s-1 for L-arabinose (pH 9.0, 30°C, cofactor: NAD+, enzyme purified from Azospirillum brasilense) [Watanabe 2006]; 63.5 mM-1 s-1 for L-arabinose (pH 9.0, 30°C, cofactor: NADP+, recombinant wild-type enzyme) [Watanabe 2006]; 131 mM-1 s-1 for L-arabinose (pH 9.0, 30°C, cofactor: NADP+, enzyme purified from Azospirillum brasilense) [Watanabe 2006]; 240 mM-1 s-1 for D-galactose (pH 9.0, 30°C, cofactor: NADP+, enzyme purified from Azospirillum brasilense) [Watanabe 2006]; 0.019 mM-1 s-1 for L-arabinose (30°C, pH 9.0, mutant enzyme N173Q) [Yoshiwara 2020]; 0.019 mM-1 s-1 for L-arabinose (pH 9.0, 30°C, mutant enzyme N173Q) [Yoshiwara 2020]; 0.023 mM-1 s-1 for L-arabinose (30°C, pH 9.0, mutant enzyme H119N) [Yoshiwara 2020]; 0.023 mM-1 s-1 for L-arabinose (pH 9.0, 30°C, mutant enzyme H119N) [Yoshiwara 2020]; 0.026 mM-1 s-1 for L-arabinose (30°C, pH 9.0, mutant enzyme N173S) [Yoshiwara 2020]; 0.026 mM-1 s-1 for L-arabinose (pH 9.0, 30°C, mutant enzyme N173S) [Yoshiwara 2020]; 0.03 mM-1 s-1 for L-arabinose (30°C, pH 9.0, mutant enzyme N173A) [Yoshiwara 2020]; 0.03 mM-1 s-1 for L-arabinose (pH 9.0, 30°C, mutant enzyme N173A) [Yoshiwara 2020]; 0.0535 mM-1 s-1 for L-arabinose (pH 9.0, 30°C, mutant enzyme N173G) [Yoshiwara 2020]; 0.054 mM-1 s-1 for L-arabinose (30°C, pH 9.0, mutant enzyme N173G) [Yoshiwara 2020]; 0.098 mM-1 s-1 for L-arabinose (30°C, pH 9.0, mutant enzyme N173V) [Yoshiwara 2020]; 0.098 mM-1 s-1 for L-arabinose (pH 9.0, 30°C, mutant enzyme N173V) [Yoshiwara 2020]; 1.7 mM-1 s-1 for L-arabinose (30°C, pH 9.0, mutant enzyme W152A) [Yoshiwara 2020]
kcat/KM in Azospirillum brasilense: 1.7 mM-1 s-1 for L-arabinose (pH 9.0, 30°C, mutant enzyme W152A) [Yoshiwara 2020]; 5.3 mM-1 s-1 for NADP+ (30°C, pH 9.0, mutant enzyme S37D/R38A) [Yoshiwara 2020]; 5.47 mM-1 s-1 for NADP+ (pH 9.0, 30°C, mutant enzyme S37D/R38A) [Yoshiwara 2020]; 5.5 mM-1 s-1 for L-arabinose (30°C, pH 9.0, mutant enzyme W231A) [Yoshiwara 2020]; 5.52 mM-1 s-1 for L-arabinose (pH 9.0, 30°C, mutant enzyme W231A) [Yoshiwara 2020]; 6.45 mM-1 s-1 for L-arabinose (30°C, pH 9.0, mutant enzyme W152F) [Yoshiwara 2020]; 6.45 mM-1 s-1 for L-arabinose (pH 9.0, 30°C, mutant enzyme W152F) [Yoshiwara 2020]; 13.9 mM-1 s-1 for NAD+ (30°C, pH 9.0, wild-type enzyme) [Yoshiwara 2020]; 13.9 mM-1 s-1 for NAD+ (pH 9.0, 30°C, wild-type enzyme enzyme) [Yoshiwara 2020]; 66.5 mM-1 s-1 for L-arabinose (30°C, pH 9.0, mutant enzyme W152H) [Yoshiwara 2020]; 66.5 mM-1 s-1 for L-arabinose (pH 9.0, 30°C, mutant enzyme W152H) [Yoshiwara 2020]; 71.6 mM-1 s-1 for NAD+ (30°C, pH 9.0, mutant enzyme R38A) [Yoshiwara 2020]; 71.8 mM-1 s-1 for NAD+ (pH 9.0, 30°C, mutant enzyme R38A) [Yoshiwara 2020]; 76.6 mM-1 s-1 for NAD+ (30°C, pH 9.0, mutant enzyme S37D/R38A) [Yoshiwara 2020]; 77.5 mM-1 s-1 for NAD+ (pH 9.0, 30°C, mutant enzyme S37D/R38A) [Yoshiwara 2020]; 109.8 mM-1 s-1 for L-arabinose (30°C, pH 9.0, mutant enzyme W152Y) [Yoshiwara 2020]; 109.8 mM-1 s-1 for L-arabinose (pH 9.0, 30°C, mutant enzyme W152Y) [Yoshiwara 2020]; 110.5 mM-1 s-1 for NADP+ (30°C, pH 9.0, mutant enzyme S37D) [Yoshiwara 2020]; 110.5 mM-1 s-1 for NADP+ (pH 9.0, 30°C, mutant enzyme S37D) [Yoshiwara 2020]; 133.8 mM-1 s-1 for NAD+ (pH 9.0, 30°C, mutant enzyme S37D) [Yoshiwara 2020]; 140 mM-1 s-1 for NAD+ (30°C, pH 9.0, mutant enzyme S37D) [Yoshiwara 2020]; 183 mM-1 s-1 for L-arabinose (30°C, pH 9.0, wild-type enzyme) [Yoshiwara 2020]; 183.3 mM-1 s-1 for L-arabinose (pH 9.0, 30°C, wild-type enzyme) [Yoshiwara 2020]; 810 mM-1 s-1 for NADP+ (pH 9.0, 30°C, wild-type enzyme) [Yoshiwara 2020]; 813.4 mM-1 s-1 for NADP+ (30°C, pH 9.0, wild-type enzyme) [Yoshiwara 2020]; 1275 mM-1 s-1 for NADP+ (pH 9.0, 30°C, mutant enzyme R38A) [Yoshiwara 2020]; 1277 mM-1 s-1 for NADP+ (30°C, pH 9.0, mutant enzyme R38A) [Yoshiwara 2020]
Specific activity in Azospirillum brasilense: 2.6 µmol/min/mg (pH 9.0, 25°C, L-arabinose + NADP+) [Novick 1983]; 4.1 µmol/min/mg (pH 9.0, 25°C, L-arabinose + NAD+) [Novick 1983]; 0.042 µmol/min/mg (pH 9.0, 30°C, L-arabinose + NAD+, mutant enzyme N172A) [Watanabe 2006]; 0.148 µmol/min/mg (pH 9.0, 30°C, L-arabinose + NADP+, mutant enzyme N172A) [Watanabe 2006]; 1.7 µmol/min/mg (pH 9.0, 30°C, D-talose + NAD+, enzyme purified from Azospirillum brasilense) [Watanabe 2006]; 5.3 µmol/min/mg (pH 9.0, 30°C, D-xylose + NAD+, enzyme purified from Azospirillum brasilense) [Watanabe 2006]; 12.8 µmol/min/mg (pH 9.0, 30°C, D-talose + NADP+, enzyme purified from Azospirillum brasilense) [Watanabe 2006]; 14.8 µmol/min/mg (pH 9.0, 30°C, D-xylose + NADP+, enzyme purified from Azospirillum brasilense) [Watanabe 2006]; 14.9 µmol/min/mg (pH 9.0, 30°C, L-arabinose + NAD+, recombinant wild-type enzyme) [Watanabe 2006]; 23.8 µmol/min/mg (pH 9.0, 30°C, D-galactose + NAD+, enzyme purified from Azospirillum brasilense) [Watanabe 2006]; 25 µmol/min/mg (pH 9.0, 30°C, L-arabinose + NAD+, enzyme purified from Azospirillum brasilense) [Watanabe 2006]; 32 µmol/min/mg (pH 9.0, 30°C, L-arabinose + NADP+, recombinant wild-type enzyme) [Watanabe 2006]; 35.6 µmol/min/mg (pH 9.0, 30°C, D-galactose + NADP+, enzyme purified from Azospirillum brasilense) [Watanabe 2006]; 44.9 µmol/min/mg (pH 9.0, 30°C, L-arabinose + NADP+, enzyme purified from Azospirillum brasilense) [Watanabe 2006]
Function in Azospirillum brasilense: metabolism (first enzyme in metabolism of L-arabinose) [Novick 1983]; malfunction (a disruptant of the L-arabinose 1-dehydrogenase gene does not grow on L-arabinose but grows on D-galactose at the same growth rate as the wild-type strain) [Watanabe 2006]; metabolism (the enzyme is responsible for the first step of the non-phosphorylative L-arabinose pathway from bacteria) [Yoshiwara 2020]
Expression in Azospirillum brasilense: up-regulated (the gene is induced by L-arabinose but not by D-galactose) [Watanabe 2006]
Variants in Azospirillum brasilense: D168A (mutant shows no activity under standard assay conditions) [Watanabe 2006]; N172A (kinetic analysis shows that the N172A mutant decreases by 4 orders of magnitude in kcat/Km values, compared with the wild-type enzyme) [Watanabe 2006]; H119N (kcat/KM for L-arabinose is 8088fold lower than the wild-type value) [Yoshiwara 2020]; H119N (mutant emzyme is significantly active, Km value is markedly higher (4450fold) than that of wild-type) [Yoshiwara 2020]; H119N/N173H (mutant enzyme is completely inactive) [Yoshiwara 2020]; H119N/N173Y (mutant enzyme is completely inactive) [Yoshiwara 2020]; N173A (kcat/KM for L-arabinose is 6111fold lower than the wild-type value) [Yoshiwara 2020]; N173A (strong decrease kcat/Km) [Yoshiwara 2020]; N173D (mutant enzyme is completely inactive) [Yoshiwara 2020]; N173G (kcat/KM for L-arabinose is 3427fold lower than the wild-type value) [Yoshiwara 2020]; N173G (strong decrease kcat/Km) [Yoshiwara 2020]; N173H (mutant enzyme is completely inactive) [Yoshiwara 2020]; N173Q (kcat/KM for L-arabinose is 9735fold lower than the wild-type value) [Yoshiwara 2020]; N173Q (strong decrease kcat/Km) [Yoshiwara 2020]; N173S (kcat/KM for L-arabinose is 7051fold lower than the wild-type value) [Yoshiwara 2020]; N173S (strong decrease kcat/Km) [Yoshiwara 2020]; N173V (kcat/KM for L-arabinose is 1874fold lower than the wild-type value) [Yoshiwara 2020]; N173V (strong decrease kcat/Km) [Yoshiwara 2020]; N173Y (mutant enzyme is completely inactive) [Yoshiwara 2020]; S37D (7.3fold increase in Km-value for NADP+ and 6.5fold decrease in KM-value for NAD+) [Yoshiwara 2020]; S37D/R38A (mutant enzyme shows a complete reversal of coenzyme specificity. The kcat/Km value for NADP+ decreases further by 20fold from that of the S37D mutant, and the ratio of NADP+ to NAD+ is about 0.07) [Yoshiwara 2020]; W152A (kcat/KM for L-arabinose is 106fold lower than the wild-type value) [Yoshiwara 2020]; W152A (the kcat/Km value by 2 orders of magnitude from wild-type enzyme) [Yoshiwara 2020]; W152F (kcat/KM for L-arabinose is 28.4fold lower than the wild-type value) [Yoshiwara 2020]; W152F (mutant shows an 14fold higher Km value than the W152Y mutant) [Yoshiwara 2020]; W152H (kcat/KM for L-arabinose is 2.8fold lower than the wild-type value) [Yoshiwara 2020]; W152H (kcat/Km value is similar to that of wild-type) [Yoshiwara 2020]; W152Y (kcat/KM for L-arabinose is 1.7fold lower than the wild-type value) [Yoshiwara 2020]; W152Y (kcat/Km value is similar to that of wild-type) [Yoshiwara 2020]
Variants in Azospirillum brasilense: W152Y (mutant shows an 14fold higher Km value than the W152Y mutant) [Yoshiwara 2020]; W231A (kcat/KM for L-arabinose is 33.2fold lower than the wild-type value) [Yoshiwara 2020]; W231A (the kcat/Km value by 2 orders of magnitude from wild-type enzyme) [Yoshiwara 2020]
Subunits in Azospirillum brasilense: monomer (1 * 39500, SDS-PAGE) [Watanabe 2006]; monomer (1 * 33664, calculated from sequence) [Watanabe 2006]
Molecular weight in Azospirillum brasilense: 175000 Da (gel filtration) [Novick 1983]; 33664 Da (1 * 33664, calculated from sequence) [Watanabe 2006]; 39500 Da (1 * 39500, SDS-PAGE) [Watanabe 2006]; 46400 Da (gel filtration) [Watanabe 2006]
pH optimum in Azospirillum brasilense: 9.5 [Novick 1983]; 9 (assay at) [Watanabe 2006, Watanabe 2019]
Temperature optimum in Azospirillum brasilense: 25 °C (assay at) [Novick 1983]; 30 °C (assay at) [Watanabe 2006, Watanabe 2019]
Thermal stability in Azospirillum brasilense: 55 °C (stable for 5 min) [Novick 1983]
Crystal structure in Azospirillum brasilense: crystal structure in complex with L-arabinose and NADP+ [Yoshiwara 2020]; sitting-drop vapor diffusion method at 20°C [Yoshiwara 2020]; sitting-drop vapor diffusion method at 20°C, crystal structures of apo- and NADP-bound AraDH at 1.5 and 2.2 A resolutions [Watanabe 2019]
Cloning in Azospirillum brasilense: overexpression in Escherichia coli [Watanabe 2006]; expression in Escherichia coli BL21(DE3) [Yoshiwara 2020]; gene with a N-terminal (His)6-tag is expressed in Escherichia coli BL21(DE3) cells [Yoshiwara 2020]; expression in Escherichia coli [Watanabe 2019]
Purification in Azospirillum brasilense: partial [Novick 1983]
Natural substrates and products in Rhizobium leguminosarum bv. trifolii: L-arabinose + NAD+ -> L-arabinono-1,4-lactone + NADH + H+ [Aro-Kaerkkaeinen 2014]; L-arabinose + NADP+ -> L-arabinono-1,4-lactone + NADPH + H+ [Aro-Kaerkkaeinen 2014]
Substrates and products in Rhizobium leguminosarum bv. trifolii: D-fucose + NAD+ <=> D-fucono-1,4-lactone + NADH + H+ [Aro-Kaerkkaeinen 2014]; D-fucose + NADP+ -> ? (100% activity) [Aro-Kaerkkaeinen 2014]; D-fucose + NADP+ <=> D-fucono-1,4-lactone + NADPH + H+ [Aro-Kaerkkaeinen 2014]; D-galactose + NAD+ <=> D-galactono-1,4-lactone + NADH + H+ [Aro-Kaerkkaeinen 2014]; D-galactose + NADP+ -> ? (69% activity compared to D-fucose) [Aro-Kaerkkaeinen 2014]; D-galactose + NADP+ <=> D-galactono-1,4-lactone + NADPH + H+ [Aro-Kaerkkaeinen 2014]; D-talose + NAD+ <=> D-talono-1,4-lactone + NADH + H+ [Aro-Kaerkkaeinen 2014]; D-talose + NADP+ -> ? (12% activity compared to D-fucose) [Aro-Kaerkkaeinen 2014]; D-talose + NADP+ <=> D-talono-1,4-lactone + NADPH + H+ [Aro-Kaerkkaeinen 2014]; L-arabinose + NADP+ -> L-arabinono-1,4-lactone + NADPH + H+ (21% activity compared to D-fucose) [Aro-Kaerkkaeinen 2014]; some minor activity (about 1%) is measured with D-xylose and L-lyxose, while no activity is detected with D-glucose or L-rhamnose [Aro-Kaerkkaeinen 2014]
Cofactors in Rhizobium leguminosarum bv. trifolii: NAD+ (the enzyme prefers NADP+ but uses also NAD+ as a cofactor) [Aro-Kaerkkaeinen 2014]; NADP+ (the enzyme prefers NADP+ but uses also NAD+ as a cofactor) [Aro-Kaerkkaeinen 2014]
KM in Rhizobium leguminosarum bv. trifolii: 0.05 mM for NADP+ (L-arabinose as cosubstrate, in 100 mM Tris-HCl, pH 9.0, 23°C) [Aro-Kaerkkaeinen 2014]; 0.33 mM for L-arabinose (with NADP+ as cosubstrate, in 100 mM Tris-HCl, pH 9.0, 23°C) [Aro-Kaerkkaeinen 2014]; 0.48 mM for D-galactose (with NAD+ as cosubstrate, in 100 mM Tris-HCl, pH 9.0, 23°C) [Aro-Kaerkkaeinen 2014]; 0.5 mM for D-galactose (with NADP+ as cosubstrate, in 100 mM Tris-HCl, pH 9.0, 23°C) [Aro-Kaerkkaeinen 2014]; 0.77 mM for NAD+ (L-arabinose as cosubstrate, in 100 mM Tris-HCl, pH 9.0, 23°C) [Aro-Kaerkkaeinen 2014]; 0.93 mM for L-arabinose (with NAD+ as cosubstrate, in 100 mM Tris-HCl, pH 9.0, 23°C) [Aro-Kaerkkaeinen 2014]; 1.3 mM for D-fucose (with NADP+ as cosubstrate, in 100 mM Tris-HCl, pH 9.0, 23°C) [Aro-Kaerkkaeinen 2014]; 2.72 mM for D-fucose (with NAD+ as cosubstrate, in 100 mM Tris-HCl, pH 9.0, 23°C) [Aro-Kaerkkaeinen 2014]; 23.39 mM for D-talose (with NAD+ as cosubstrate, in 100 mM Tris-HCl, pH 9.0, 23°C) [Aro-Kaerkkaeinen 2014]; 57.3 mM for D-talose (with NADP+ as cosubstrate, in 100 mM Tris-HCl, pH 9.0, 23°C) [Aro-Kaerkkaeinen 2014]
kcat in Rhizobium leguminosarum bv. trifolii: 20.85 s-1 for L-arabinose (with NADP+ as cosubstrate, in 100 mM Tris-HCl, pH 9.0, 23°C) [Aro-Kaerkkaeinen 2014]; 35.45 s-1 for NADP+ (L-arabinose as cosubstrate, in 100 mM Tris-HCl, pH 9.0, 23°C) [Aro-Kaerkkaeinen 2014]; 38.12 s-1 for D-galactose (with NAD+ as cosubstrate, in 100 mM Tris-HCl, pH 9.0, 23°C) [Aro-Kaerkkaeinen 2014]; 65.55 s-1 for L-arabinose (with NAD+ as cosubstrate, in 100 mM Tris-HCl, pH 9.0, 23°C) [Aro-Kaerkkaeinen 2014]; 69.9 s-1 for D-galactose (with NADP+ as cosubstrate, in 100 mM Tris-HCl, pH 9.0, 23°C) [Aro-Kaerkkaeinen 2014]; 74.58 s-1 for D-talose (with NAD+ as cosubstrate, in 100 mM Tris-HCl, pH 9.0, 23°C) [Aro-Kaerkkaeinen 2014]; 85.73 s-1 for NAD+ (L-arabinose as cosubstrate, in 100 mM Tris-HCl, pH 9.0, 23°C) [Aro-Kaerkkaeinen 2014]; 99.52 s-1 for D-talose (with NADP+ as cosubstrate, in 100 mM Tris-HCl, pH 9.0, 23°C) [Aro-Kaerkkaeinen 2014]; 110.1 s-1 for D-fucose (with NADP+ as cosubstrate, in 100 mM Tris-HCl, pH 9.0, 23°C) [Aro-Kaerkkaeinen 2014]; 120.4 s-1 for D-fucose (with NAD+ as cosubstrate, in 100 mM Tris-HCl, pH 9.0, 23°C) [Aro-Kaerkkaeinen 2014]
kcat/KM in Rhizobium leguminosarum bv. trifolii: 1.8 mM-1 s-1 for D-talose (with NADP+ as cosubstrate, in 100 mM Tris-HCl, pH 9.0, 23°C) [Aro-Kaerkkaeinen 2014]; 3.3 mM-1 s-1 for D-talose (with NAD+ as cosubstrate, in 100 mM Tris-HCl, pH 9.0, 23°C) [Aro-Kaerkkaeinen 2014]; 44.3 mM-1 s-1 for D-fucose (with NAD+ as cosubstrate, in 100 mM Tris-HCl, pH 9.0, 23°C) [Aro-Kaerkkaeinen 2014]; 63.5 mM-1 s-1 for L-arabinose (with NADP+ as cosubstrate, in 100 mM Tris-HCl, pH 9.0, 23°C) [Aro-Kaerkkaeinen 2014]; 70.7 mM-1 s-1 for L-arabinose (with NAD+ as cosubstrate, in 100 mM Tris-HCl, pH 9.0, 23°C) [Aro-Kaerkkaeinen 2014]; 80.2 mM-1 s-1 for D-galactose (with NAD+ as cosubstrate, in 100 mM Tris-HCl, pH 9.0, 23°C) [Aro-Kaerkkaeinen 2014]; 85.3 mM-1 s-1 for D-fucose (with NADP+ as cosubstrate, in 100 mM Tris-HCl, pH 9.0, 23°C) [Aro-Kaerkkaeinen 2014]; 111.8 mM-1 s-1 for NAD+ (L-arabinose as cosubstrate, in 100 mM Tris-HCl, pH 9.0, 23°C) [Aro-Kaerkkaeinen 2014]; 140 mM-1 s-1 for D-galactose (with NADP+ as cosubstrate, in 100 mM Tris-HCl, pH 9.0, 23°C) [Aro-Kaerkkaeinen 2014]; 741.7 mM-1 s-1 for NADP+ (L-arabinose as cosubstrate, in 100 mM Tris-HCl, pH 9.0, 23°C) [Aro-Kaerkkaeinen 2014]
Subunits in Rhizobium leguminosarum bv. trifolii: homodimer (2 * 33526, calculated from amino acid sequence) [Aro-Kaerkkaeinen 2014]; homodimer (2 * 34800, SDS-PAGE) [Aro-Kaerkkaeinen 2014]
Molecular weight in Rhizobium leguminosarum bv. trifolii: 34800 Da [Aro-Kaerkkaeinen 2014]; 67600 Da (gel filtration) [Aro-Kaerkkaeinen 2014]
pH optimum in Rhizobium leguminosarum bv. trifolii: 9 [Aro-Kaerkkaeinen 2014]
Cloning in Rhizobium leguminosarum bv. trifolii: expressed in Saccharomyces cerevisiae [Aro-Kaerkkaeinen 2014]
Purification in Rhizobium leguminosarum bv. trifolii: StrepTactin Sepharose column chromatography [Aro-Kaerkkaeinen 2014]

Enzyme: EC 1.1.1.376: L-arabinose 1-dehydrogenase [NAD(P)+].
Class: Oxidoreductases > Acting on the CH-OH group of donors > With NAD+ or NADP+ as acceptor
Synonyms: AraDH, HVO_A0330, HVO_B0032, L-arabino-aldose dehydrogenase, L-arabinose 1-dehydrogenase, L-arabinose/D-galactose 1-dehydrogenase, L-AraDH, NAD(P)-dependent L-arabinose 1-dehydrogenase
KEGG pathways: Ascorbate and aldarate metabolism; Galactose metabolism; Pentose and glucuronate interconversions
MetaCyc pathways: D-galactose degradation II; D-xylose degradation IV; D-xylose degradation V; L-arabinose degradation III; L-arabinose degradation IV; L-arabinose degradation V
BRENDA pathways: d-xylose degradation; degradation of pentoses
Protein in Azospirillum brasilense: studied in [Novick 1983]; araA (Q53TZ2) [Watanabe 2006, Yoshiwara 2020, Watanabe 2019]
Names used in Azospirillum brasilense: L-arabino-aldose dehydrogenase [Novick 1983]; L-arabinose 1-dehydrogenase (ambiguous) [Watanabe 2006]; AraDH [Yoshiwara 2020, Watanabe 2019]; L-arabinose 1-dehydrogenase [Yoshiwara 2020]; NAD(P)-dependent L-arabinose 1-dehydrogenase [Watanabe 2019]
Protein in Rhizobium leguminosarum bv. trifolii: studied in [Aro-Kaerkkaeinen 2014]
Names used in Rhizobium leguminosarum bv. trifolii: AraDH [Aro-Kaerkkaeinen 2014]; L-arabinose/D-galactose 1-dehydrogenase [Aro-Kaerkkaeinen 2014]

References:
[Novick 1983] Novick, N.J.; Tyler, M.E. Partial purification and properties of an L-arabinose dehydrogenase from Azospirillium brasilense (1983), Can. J. Microbiol., 29, 242-246.
[Watanabe 2006] Watanabe, S.; Kodaki, T.; Kodak, T.; Makino, K. Cloning, expression, and characterization of bacterial L-arabinose 1-dehydrogenase involved in an alternative pathway of L-arabinose metabolism (2006), J. Biol. Chem., 281, 2612-2623.
[Aro-Kaerkkaeinen 2014] Aro-Kaerkkaeinen, N.; Toivari, M.; Maaheimo, H.; Ylilauri, M.; Pentikaeinen, O.T.; Andberg, M.; Oja, M.; Penttilae, M.; Wiebe, M.G.; Ruohonen, L.; Koivula, A. L-arabinose/D-galactose 1-dehydrogenase of Rhizobium leguminosarum bv. trifolii characterised and applied for bioconversion of L-arabinose to L-arabonate with Saccharomyces cerevisiae (2014), Appl. Microbiol. Biotechnol., 98, 9653-9665.
[Yoshiwara 2020] Yoshiwara, K.; Watanabe, S.; Watanabe, Y. Crystal structure of bacterial L-arabinose 1-dehydrogenase in complex with L-arabinose and NADP (2020), Biochem. Biophys. Res. Commun., 530, 203-208 .
[Watanabe 2019] Watanabe, Y.; Iga, C.; Watanabe, Y.; Watanabe, S. Structural insights into the catalytic and substrate recognition mechanisms of bacterial L-arabinose 1-dehydrogenase (2019), FEBS Lett., 593, 1257-1266 .